Organism: Rattus norvegicus
Source: CORUM
Cell line: PC 12 cells
Purification: coimmunoprecipitation
Reference: PMID 19903816

Subunits (3):
- Slc18a1 (solute carrier family 18 member A1): Chromaffin granule amine transporter
- Slc18a2 (solute carrier family 18 member A2): Synaptic vesicular amine transporter
- Th (tyrosine hydroxylase): Tyrosine 3-monooxygenase

Complex: Slc18a1-Slc18a2-Th complex
Functions: monoamine transport
